Data on one enzyme class from the literature (BRENDA)
Reaction: 5,6-dihydroxy-3-methyl-2-oxo-1,2,5,6-tetrahydroquinoline + NAD+ = 5,6-dihydroxy-3-methyl-2-oxo-1,2-dihydroquinoline + NADH + H+

Natural substrates and products:
- 5,6-dihydroxy-3-methyl-2-oxo-1,2-dihydroquinoline + NADH <=> 5,6-dihydroxy-3-methyl-2-oxo-1,2,5,6-tetrahydroquinoline + NAD+ (degradation pathway for 3-methylquinoline); Comamonas testosteroni, Comamonas testosteroni 63 [Schach 1993]

Substrates and products:
- 5,6-dihydroxy-3-methyl-2-oxo-1,2-dihydroquinoline + NADH <=> 5,6-dihydroxy-3-methyl-2-oxo-1,2,5,6-tetrahydroquinoline + NAD+; Comamonas testosteroni, Comamonas testosteroni 63 [Schach 1993]

Cofactors:
- NADH; Comamonas testosteroni [Schach 1993]

Temperature optimum:
- 30 °C (no growth at 41°C); Comamonas testosteroni [Schach 1993]

Stability:
- 5,6-dihydroxy-3-methyl-2-oxo-1,2-dihydroquinoline is unstable in presence of air; Comamonas testosteroni [Schach 1993]

Enzyme: EC 1.3.1.65: 5,6-dihydroxy-3-methyl-2-oxo-1,2,5,6-tetrahydroquinoline dehydrogenase.
Class: Oxidoreductases > Acting on the CH-CH group of donors > With NAD+ or NADP+ as acceptor
Synonyms: 5,6-dihydroxy-3-methyl-2-oxo-1,2-dihydroquinoline:NAD+ oxidoreductase
MetaCyc pathways: 3-methylquinoline degradation
Protein:
- Comamonas testosteroni, Comamonas testosteroni 63 [Schach 1993]

References:
[Schach 1993] Schach, S.; Schwarz, G.; Fetzner, S.; Lingens, F. Microbial metabolism of quinoline and related compounds. XVII. Degradation of 3-methylquinoline by Comamonas testosteroni 63 (1993), Biol. chem., 374, 175 - 181.